A drug

Properties
Formula: C15H18N2O9
Exact mass: 370.1012
Mol weight: 370.31

Efficacy
Antidote (5-fluorouracil, capecitabine)

Diseases
Orotic aciduria

The drug described above: Uridine triacetate (USAN/INN)
KEGG drug D09985
Also called: Vistogard (TN); Xuriden (TN)

Classification
Anatomical Therapeutic Chemical (ATC) classification > A ALIMENTARY TRACT AND METABOLISM > A16 OTHER ALIMENTARY TRACT AND METABOLISM PRODUCTS > A16A OTHER ALIMENTARY TRACT AND METABOLISM PRODUCTS > A16AX Various alimentary tract and metabolism products > A16AX13 Uridine triacetate
USP drug classification > Antineoplastics > Antineoplastics, Other > Antineoplastics, Miscellaneous > Uridine Triacetate
USP drug classification > Genetic, Enzyme, or Protein Disorder: Replacement, Modifiers, Treatment > Uridine Triacetate
New drug approvals in the USA [br08319.html] > New molecular entities and new therapeutic biological products
New drug approvals in the USA, Europe and Japan [br08328.html] > Approval dates by FDA, EMA and PMDA

Comment
Antidote for 5-fluorouracil toxicity due to overdose or impaired elimination, treatment of mitochondrial diseases
ATC code: A16AX13
Product: D09985<US>

Cross-references
CAS: 4105-38-8
PubChem: 135626706
LigandBox: D09985
